EC 6.3.5.8: aminodeoxychorismate synthase (BRENDA)
Class: Ligases > Forming carbon-nitrogen bonds > Carbon-nitrogen ligases with glutamine as amido-N-donor
transferred to EC 2.6.1.85. As ATP is not hydrolysed during the reaction, the classification of the enzyme as a ligase was incorrect.